MNXR143988: reaction in the MetaNetX namespace

Reaction: UDP + a (2R,3S)-flavan-3-ol-3'-O-glucoside = UDP-alpha-D-glucose + a (2R,3S)-flavan-3-ol
Not balanced or not checked.
EC numbers: 2.4.1

The same reaction in each source database:
- MetaCyc RXN-17699: UDP-alpha-D-glucose + a (2R,3S)-flavan-3-ol => a (2R,3S)-flavan-3-ol-3'-O-glucoside + UDP + H+
